Automatic matches of the figure's words to Homo sapiens gene names (unchecked): MMP1, MMP7, EGFR, MT-CO2, GDNF, MMP9, BDNF, NGF, CDH2

Caption: Possible pattern of interaction between CRC cell and adjacent nerve. Neurons secret neurotrophic factors such as NGF, BDNF and GDNF, which then form signaling complex with their cognate receptors (TrkA, TrkB and GFRα respectively) on CRC cells. These complexes initiate intracellular MAPK and PI3K/Akt pathway and eventually turn on NF-κB transcription, facilitating tumor survival and invasion. Besides, neurotransmitters released by neurons also switch on growth pathways in CRC cells and prompts extracellular matrix remodeling: adrenaline binds to β receptor and activates PGE2/COX2 axis, resulting in increased expression of VEGF and MMP9; acetylcholine binds to M3 receptor, which upregulates EGFR signaling and downstream production of MMP1 and MMP7. 2) Tumor cells themselves and mesenchymal cells may also release BDNF and GDNF to bind TrkB and GFRα expressed on newborn nerves, assisting in neurogenesis in the tumor microenvironment, thus “placing” nerves in proximity to tumor cells. Adhesion molecules such as L1CAM and N-Cadherin are expressed on CRC cells and neurons, allowing for further migration and dissemination of cancer cells along the adjacent nerve. 3) Glia cells may be stimulated by CRC cells to activate cancer stem cell, which serves as a replenishing pool for CRC cells, constituting a positive feedback loop.
Paper: Nerve Dependence in Colorectal Cancer. Lincheng Zhang, et al. Front Cell Dev Biol. 2022;10:766653. PMC8866866, F1
Pathway figure: Nerve Dependence in Colorectal Cancer
